fosthiazate
organism not stated, Comparative Toxicogenomics Database, MeSH C493102

Fosthiazate results in decreased activity of protein:
- ACHE (PMID 21251949)
